KCNG3: pathway-derived functional interactions
Reactome functional interaction network. Organism: Homo sapiens.

- KCNG3 is functionally linked, without direction, to [same complex] KCNAB1, KCNAB2, KCNAB3.